RHEA:48240: a ganglioside GD1b + CMP-N-acetyl-beta-neuraminate = a ganglioside GT1b + CMP + H(+)

Left side:
- a ganglioside GD1b [β-D-galactosyl-(1→3)-N-acetyl-β-D-galactosaminyl-(1→4)-[α-N-acetylneuraminosyl-(2→8)-α-N-acetylneuraminosyl-(2→3)]-β-D-galactosyl-(1→4)-β-D-glucosyl-(1↔1')-ceramide(2−)]: CHEBI:82939; formula C52H82N4O39R2, charge -2; SMILES *C(=O)N[C@@H](CO[C@@H]1O[C@H](CO)[C@@H](O[C@@H]2O[C@H](CO)[C@H](O[C@@H]3O[C@H](CO)[C@H](O)[C@H](O[C@@H]4O[C@H](CO)[C@H](O)[C@H](O)[C@H]4O)[C@H]3NC(C)=O)[C@H](O[C@]3(C(=O)[O-])C[C@H](O)[C@@H](NC(C)=O)[C@H]([C@H](O)[C@@H](CO)O[C@]4(C(=O)[O-])C[C@H](O)[C@@H](NC(C)=O)[C@H]([C@H](O)[C@H](O)CO)O4)O3)[C@H]2O)[C@H](O)[C@H]1O)[C@@H](*)O
- CMP-N-acetyl-beta-neuraminate [CMP-N-acetyl-β-neuraminate(2−)]: CHEBI:57812; formula C20H29N4O16P, charge -2; SMILES CC(=O)N[C@H]1[C@H]([C@H](O)[C@H](O)CO)O[C@](OP(=O)([O-])OC[C@H]2O[C@@H](n3ccc(N)nc3=O)[C@H](O)[C@@H]2O)(C(=O)[O-])C[C@@H]1O
Right side:
- a ganglioside GT1b [α-N-acetylneuraminosyl-(2→3)-β-D-galactosyl-(1→3)-N-acetyl-β-D-galactosaminyl-(1→4)-[α-N-acetylneuraminosyl-(2→8)-α-N-acetylneuraminosyl-(2→3)]-β-D-galactosyl-(1→4)-β-D-glucosyl-(1↔1')-ceramide(3−)]: CHEBI:82940; formula C63H98N5O47R2, charge -3; SMILES *C(=O)N[C@@H](CO[C@@H]1O[C@H](CO)[C@@H](O[C@@H]2O[C@H](CO)[C@H](O[C@@H]3O[C@H](CO)[C@H](O)[C@H](O[C@@H]4O[C@H](CO)[C@H](O)[C@H](O[C@]5(C(=O)[O-])C[C@H](O)[C@@H](NC(C)=O)[C@H]([C@H](O)[C@H](O)CO)O5)[C@H]4O)[C@H]3NC(C)=O)[C@H](O[C@]3(C(=O)[O-])C[C@H](O)[C@@H](NC(C)=O)[C@H]([C@H](O)[C@@H](CO)O[C@]4(C(=O)[O-])C[C@H](O)[C@@H](NC(C)=O)[C@H]([C@H](O)[C@H](O)CO)O4)O3)[C@H]2O)[C@H](O)[C@H]1O)[C@@H](*)O
- CMP [cytidine 5'-monophosphate(2−)]: CHEBI:60377; formula C9H12N3O8P, charge -2; SMILES Nc1ccn([C@@H]2O[C@H](COP(=O)([O-])[O-])[C@@H](O)[C@H]2O)c(=O)n1
- H(+) [hydron]: CHEBI:15378; formula H, charge 1; SMILES [H+]
Reaction SMILES (left to right): *C(=O)N[C@@H](CO[C@@H]1O[C@H](CO)[C@@H](O[C@@H]2O[C@H](CO)[C@H](O[C@@H]3O[C@H](CO)[C@H](O)[C@H](O[C@@H]4O[C@H](CO)[C@H](O)[C@H](O)[C@H]4O)[C@H]3NC(C)=O)[C@H](O[C@]3(C(=O)[O-])C[C@H](O)[C@@H](NC(C)=O)[C@]([H])([C@H](O)[C@@H](CO)O[C@]4(C(=O)[O-])C[C@H](O)[C@@H](NC(C)=O)[C@]([H])([C@H](O)[C@H](O)CO)O4)O3)[C@H]2O)[C@H](O)[C@H]1O)[C@@H](*)O.[H][C@@]1([C@H](O)[C@H](O)CO)O[C@](OP(=O)([O-])OC[C@H]2O[C@@H](N3C=CC(N)=NC3=O)[C@H](O)[C@@H]2O)(C(=O)[O-])C[C@H](O)[C@H]1NC(C)=O>>*C(=O)N[C@@H](CO[C@@H]1O[C@H](CO)[C@@H](O[C@@H]2O[C@H](CO)[C@H](O[C@@H]3O[C@H](CO)[C@H](O)[C@H](O[C@@H]4O[C@H](CO)[C@H](O)[C@H](O[C@]5(C(=O)[O-])C[C@H](O)[C@@H](NC(C)=O)[C@]([H])([C@H](O)[C@H](O)CO)O5)[C@H]4O)[C@H]3NC(C)=O)[C@H](O[C@]3(C(=O)[O-])C[C@H](O)[C@@H](NC(C)=O)[C@]([H])([C@H](O)[C@@H](CO)O[C@]4(C(=O)[O-])C[C@H](O)[C@@H](NC(C)=O)[C@]([H])([C@H](O)[C@H](O)CO)O4)O3)[C@H]2O)[C@H](O)[C@H]1O)[C@@H](*)O.NC1=NC(=O)N([C@@H]2O[C@H](COP(=O)([O-])[O-])[C@@H](O)[C@H]2O)C=C1.[H+]
Status: approved, chemically balanced.
General form of 1 reaction(s):
- a ganglioside GD1b (d18:1(4E)) + CMP-N-acetyl-beta-neuraminate = a ganglioside GT1b (d18:1(4E)) + CMP + H(+) (RHEA:47572)

Enzymes curated in Swiss-Prot (7 proteins, 4 organisms):
- Homo sapiens (Human): ST3GAL1, CMP-N-acetylneuraminate-beta-galactosamide-alpha-2,3-sialyltransferase 1 (Q11201; physiological direction left-to-right; by similarity); ST3GAL2, CMP-N-acetylneuraminate-beta-galactosamide-alpha-2,3-sialyltransferase 2 (Q16842; physiological direction left-to-right; experimental; PMID:9266697)
- Mus musculus (Mouse): St3gal1, CMP-N-acetylneuraminate-beta-galactosamide-alpha-2,3-sialyltransferase 1 (P54751; physiological direction left-to-right; experimental; PMID:8144500, PMID:8375377); St3gal2, CMP-N-acetylneuraminate-beta-galactosamide-alpha-2,3-sialyltransferase 2 (Q11204; physiological direction left-to-right; experimental; PMID:8144500)
- Pan troglodytes (Chimpanzee): ST3GAL2, CMP-N-acetylneuraminate-beta-galactosamide-alpha-2,3-sialyltransferase 2 (Q6KB58; physiological direction left-to-right; by similarity); ST3GAL1, CMP-N-acetylneuraminate-beta-galactosamide-alpha-2,3-sialyltransferase 1 (Q6KB59; physiological direction left-to-right; by similarity)
- Sus scrofa (Pig): ST3GAL1, CMP-N-acetylneuraminate-beta-galactosamide-alpha-2,3-sialyltransferase 1 (Q02745; physiological direction left-to-right; by similarity)

Literature: PMID:8144500, PMID:9266697, PMID:8375377
